flavone
Helicoverpa armigera, Comparative Toxicogenomics Database, MeSH C043562

Flavone results in increased activity of protein:
- ACHE (PMID 30765054)

Effects on cell and tissue processes:
- [flavone results in increased positive regulation of hydrolase activity] which results in increased carboxylic ester hydrolase activity, in Intestines (PMID 30765054)
- [flavone results in increased positive regulation of hydrolase activity] which results in increased carboxylic ester hydrolase activity, in Fat Body (PMID 30765054)
- [flavone results in increased positive regulation of transferase activity] which results in increased glutathione transferase activity, in Intestines (PMID 30765054)
- [flavone results in increased positive regulation of transferase activity] which results in increased glutathione transferase activity, in Fat Body (PMID 30765054)
- [flavone results in increased positive regulation of oxidoreductase activity] which results in increased oxidoreductase activity, acting on paired donors, with incorporation or reduction of molecular oxygen, reduced flavin or flavoprotein as one donor, and incorporation of one atom of oxygen, in Intestines (PMID 30765054)
- [flavone results in increased positive regulation of oxidoreductase activity] which results in increased oxidoreductase activity, acting on paired donors, with incorporation or reduction of molecular oxygen, reduced flavin or flavoprotein as one donor, and incorporation of one atom of oxygen, in Fat Body (PMID 30765054)
- flavone results in increased positive regulation of hydrolase activity, in Intestines (PMID 30765054)
- flavone results in increased positive regulation of hydrolase activity, in Fat Body (PMID 30765054)
- flavone results in increased positive regulation of oxidoreductase activity, in Intestines (PMID 30765054)
- flavone results in increased positive regulation of oxidoreductase activity, in Fat Body (PMID 30765054)
- flavone results in increased positive regulation of transferase activity, in Intestines (PMID 30765054)
- flavone results in increased positive regulation of transferase activity, in Fat Body (PMID 30765054)
- flavone results in decreased response to insecticide, in Body Regions (PMID 30765054)
- [flavone results in decreased response to insecticide] which results in decreased susceptibility to Methomyl, in Body Regions (PMID 30765054)
